A mathematical model

Component E
  values: E = 0.08333 millimolar
  d(E)/dtime = k24 * ED + k18 * E_ + k2 * ENa + k4 * ECl - (k23 * D * E + k17 * E + k1 * Na * E + k3 * Cl * E)
Component E_
  values: E_ = 0.08333 millimolar
  d(E_)/dtime = k30 * ED_ + k17 * E + k10 * ENa_ + k12 * ECl_ - (k29 * D_ * E_ + k18 * E_ + k9 * Na_ * E_ + k11 * Cl_ * E_)
Component ED
  values: ED = 0.08333 millimolar
  d(ED)/dtime = k23 * E * D + k22 * ENaD - (k24 * ED + k21 * Na * ED)
Component ED_
  values: ED_ = 0.08333 millimolar
  d(ED_)/dtime = k29 * E_ * D_ + k28 * ENaD_ - (k30 * ED_ + k27 * Na_ * ED_)
Component ENaD
  values: ENaD = 0.08333 millimolar
  d(ENaD)/dtime = k21 * Na * ED + k25 * D * ENa - (k22 * ENaD + k26 * ENaD)
Component ENaD_
  values: ENaD_ = 0.08333 millimolar
  d(ENaD_)/dtime = k27 * Na_ * ED_ + k31 * D_ * ENa_ - (k28 * ENaD_ + k32 * ENaD_)
Component ENa
  values: ENa = 0.08333 millimolar
  d(ENa)/dtime = k1 * Na * E + k26 * ENaD + k6 * ENaCl - (k2 * ENa + k5 * Cl * ENa + k25 * D * ENa)
Component ENa_
  values: ENa_ = 0.08333 millimolar
  d(ENa_)/dtime = k9 * Na_ * E_ + k32 * ENaD_ + k14 * ENaCl_ - (k10 * ENa_ + k13 * Cl_ * ENa_ + k31 * D_ * ENa_)
Component ECl
  values: ECl = 0.08333 millimolar
  d(ECl)/dtime = k3 * Cl * E + k8 * ENaCl - (k7 * Na * ECl + k4 * ECl)
Component ECl_
  values: ECl_ = 0.08333 millimolar
  d(ECl_)/dtime = k11 * Cl_ * E_ + k16 * ENaCl_ - (k15 * Na_ * ECl_ + k12 * ECl_)
Component ENaCl
  values: ENaCl = 0.08333 millimolar
  d(ENaCl)/dtime = k5 * Cl * ENa + k7 * Na * ECl + k20 * ENaCl_ - (k6 * ENaCl + k8 * ENaCl + k19 * ENaCl)
Component ENaCl_
  values: ENaCl_ = 0.08333 millimolar
  d(ENaCl_)/dtime = k13 * Cl_ * ENa_ + k15 * Na_ * ECl_ + k19 * ENaCl - (k14 * ENaCl_ + k16 * ENaCl_ + k20 * ENaCl_)
Component reaction_constants
  values: k1 = 100000 second order rate constant, k2 = 418300 first order rate constant, k3 = 100000 second order rate constant, k4 = 4.928e+06 first order rate constant, k5 = 100000 second order rate constant, k6 = 1.065e+06 first order rate constant, k7 = 100000 second order rate constant, k8 = 89400 first order rate constant, k9 = 100000 second order rate constant, k10 = 418300 first order rate constant, k11 = 100000 second order rate constant, k12 = 4.982e+06 first order rate constant, k13 = 100000 second order rate constant, k14 = 1.065e+06 first order rate constant, k15 = 100000 second order rate constant, k16 = 89400 first order rate constant, k17 = 458700 first order rate constant, k18 = 100000 first order rate constant, k19 = 1000 first order rate constant, k20 = 218 first order rate constant, k21 = 100000 second order rate constant, k22 = 418300 first order rate constant, k23 = 100000 second order rate constant, k24 = 31.92 first order rate constant, k25 = 100000 second order rate constant, k26 = 31.92 first order rate constant, k27 = 100000 second order rate constant, k28 = 138900 first order rate constant, k29 = 100000 second order rate constant, k30 = 0.3514 first order rate constant, k31 = 100000 second order rate constant, k32 = 0.1166 first order rate constant, Na = 50 millimolar, Cl = 96 millimolar, D = 1e-06 millimolar, Cl_ = 40 millimolar, Na_ = 10 millimolar, D_ = 1e-06 millimolar

This is A kinetic model of the thiazide-sensitive Na-Cl cotransporter (CellML model, repository atalagk/CP-openEHR).

Publication: PMID 10362783

This CellML model runs in OpenCell and COR. The units have ben checked and they are consistent. We are unsure whether or not the model recreates the published results as there are no simple figures of changing concentration against time. Also sodium and chloride are set to constant values in this model - we suspect we need to derive an ODE equation based on the reaction figure (fig 1) in the paper.
ABSTRACT: The aim of this study was to construct a numerical model of the thiazide-sensitive Na-Cl cotransporter (TSC) that can predict kinetics of thiazide binding and substrate transport of TSC. We hypothesized that the mechanisms underlying these kinetic properties can be approximated by a state diagram in which the transporter has two binding sites, one for sodium and another for chloride and thiazide. On the basis of the state diagram, a system of linear equations that should be satisfied in the steady state was postulated. Numerical solution of these equations yielded model prediction of kinetics of thiazide binding and substrate transport. Rate constants, which determine transitional rates between states, were systematically adjusted to minimize a penalty function that was devised to quantitatively estimate the difference between model predictions and experimental results. With the resultant rate constants, the model could simulate the following experimental results: 1) dissociation constant of thiazide in the absence of sodium and chloride; 2) inhibitory effect of chloride on thiazide binding; 3) stimulatory effect of sodium on thiazide binding; 4) combined effects of sodium and chloride on thiazide binding; 5) dependence of sodium influx on extracellular sodium and chloride; and 6) inhibition of sodium influx by extracellular thiazide. We conclude that known kinetic properties of TSC can be predicted by a model which is based on a state diagram.
The original paper reference is cited below:
A kinetic model of the thiazide-sensitive Na-Cl cotransporter, Hangil Chang and Toshiro Fujita, 1999, American Journal of Physiology , 276, F952-F959. PubMed ID: 10362783